protein-Npi-phospho-L-histidine:2-O-alpha-mannopyranosyl-D-glycerate 6'-O-phosphotransferase
KEGG reaction R11169

## Equation
Protein N(pi)-phospho-L-histidine + 2-O-(alpha-D-Mannosyl)-D-glycerate <=> Protein histidine + 2-O-(6-Phospho-alpha-mannosyl)-D-glycerate

## Compounds
  Protein histidine (C00615, C7H8N4O2R2)
  Protein N(pi)-phospho-L-histidine (C04261, C7H9N4O5PR2)
  2-O-(alpha-D-Mannosyl)-D-glycerate (C11544, C9H16O9)
  2-O-(6-Phospho-alpha-mannosyl)-D-glycerate (C16699, C9H17O12P)

## Substrate-product pairs
  2-O-(alpha-D-Mannosyl)-D-glycerate / 2-O-(6-Phospho-alpha-mannosyl)-D-glycerate (RC00017)
  Protein histidine / Protein N(pi)-phospho-L-histidine (RC03206)

## Enzymes
  protein-Npi-phosphohistidine---2-O-alpha-mannosyl-D-glycerate phosphotransferase (EC 2.7.1.195)

## Orthologs
  2-O-A-mannosyl-D-glycerate PTS system EIIABC component (mngA, hrsA, K11200): E. coli mngA

## Cross-references
  RHEA: 33310
